MNXR204485: reaction in the MetaNetX namespace

Reaction: cerivastatin-M1 [side 1] + H(+) [side 2] + ADP [side 2] + phosphate [side 2] = cerivastatin-M1 [side 2] + ATP [side 2] + H2O [side 2]
Mass and charge balanced. Transport between compartments.
Compounds:
- cerivastatin-M1 (MNXM1582202; vmhM:crvsm1), C24H29FNNaO5, charge 0, SMILES CC(C)C1=NC(C(C)C)=C(CO)C(C2=CC=C(F)C=C2)=C1C=CC(O)CC(O)C(=O)[O-].[Na+]
- H(+) (MNXM1; mnx:PROTON), H, charge 1, SMILES [H+]
- ADP (MNXM40333; chebi:456216), C10H12N5O10P2, charge -3, SMILES NC1=NC=NC2=C1N=CN2[C@@H]1O[C@H](COP(=O)([O-])OP(=O)([O-])[O-])[C@@H](O)[C@H]1O
- phosphate (MNXM9; chebi:43474), HO4P, charge -2, SMILES [H]OP(=O)([O-])[O-]
- ATP (MNXM3; chebi:30616), C10H12N5O13P3, charge -4, SMILES NC1=NC=NC2=C1N=CN2[C@@H]1O[C@H](COP(=O)([O-])OP(=O)([O-])OP(=O)([O-])[O-])[C@@H](O)[C@H]1O
- H2O (WATER; mnx:WATER), H2O, charge 0, SMILES [H]O[H]

The same reaction in each source database:
- VMH CRVSM1teb: Water [cytosol] + ATP [cytosol] + cerivastatin-M1 [cytosol] => h [cytosol] + ADP [cytosol] + hydrogenphosphate [cytosol] + cerivastatin-M1 [extracellular]
